Caption: Mechanism of HR-dependent pathway leading to PARPi resistance.
Paper: PARP inhibitor resistance in breast and gynecological cancer: Resistance mechanisms and combination therapy strategies. Nannan Wang, et al. Front Pharmacol. 2022;13:967633. PMC9455597, F4
Pathway figure: PARP inhibitor resistance in breast and gynecological cancer: Resistance mechanisms and combination therapy strategies
